Source: MiMeDB, the Microbial Metabolites Database

Reactions (main precursor => main product):
PE(16:1(9Z)/10:0(3-OH)) => Ethanolamine; enzyme: Cardiolipin synthase C; found in 1 microbe, among them Escherichia coli; source PathBank
PG(10:0(3-OH)/16:1(9Z)) => Glycerol; enzyme: Cardiolipin synthase A; found in 1 microbe, among them Escherichia coli; source PathBank
Glycerol 3-phosphate => Cytidine monophosphate; enzyme: CDP-diacylglycerol--glycerol-3-phosphate 3-phosphatidyltransferase; found in 1 microbe, among them Escherichia coli; source PathBank
PE(10:0/18:0) => Ethanolamine; enzyme: Cardiolipin synthase C; found in 1 microbe, among them Escherichia coli; source PathBank
PG(10:0/18:0) => Glycerol; enzyme: Cardiolipin synthase A; found in 1 microbe, among them Escherichia coli; source PathBank
PE(16:1(9Z)/12:0(3-OH)) => Ethanolamine; enzyme: Cardiolipin synthase C; found in 1 microbe, among them Escherichia coli; source PathBank
PG(12:0(3-OH)/16:1(9Z)) => Glycerol; enzyme: Cardiolipin synthase A; found in 1 microbe, among them Escherichia coli; source PathBank
PE(10:0/18:1(9Z)) => Ethanolamine; enzyme: Cardiolipin synthase C; found in 1 microbe, among them Escherichia coli; source PathBank
PG(10:0/18:1(9Z)) => Glycerol; enzyme: Cardiolipin synthase A; found in 1 microbe, among them Escherichia coli; source PathBank
PE(16:1(9Z)/15:0) => Ethanolamine; enzyme: Cardiolipin synthase C; found in 1 microbe, among them Escherichia coli; source PathBank
PG(16:1(9Z)/15:0) => Glycerol; enzyme: Cardiolipin synthase A; found in 1 microbe, among them Escherichia coli; source PathBank
PE(16:1(9Z)/18:0) => Ethanolamine; enzyme: Cardiolipin synthase C; found in 1 microbe, among them Escherichia coli; source PathBank
PG(16:1(9Z)/18:0) => Glycerol; enzyme: Cardiolipin synthase A; found in 1 microbe, among them Escherichia coli; source PathBank
PE(16:1(9Z)/19:iso) => Ethanolamine; enzyme: Cardiolipin synthase C; found in 1 microbe, among them Escherichia coli; source PathBank
PG(16:1(9Z)/19:iso) => Glycerol; enzyme: Cardiolipin synthase A; found in 1 microbe, among them Escherichia coli; source PathBank
PE(18:0/10:0) => Ethanolamine; enzyme: Cardiolipin synthase C; found in 1 microbe, among them Escherichia coli; source PathBank
PG(18:0/10:0) => Glycerol; enzyme: Cardiolipin synthase A; found in 1 microbe, among them Escherichia coli; source PathBank
PE(18:0/12:0) => Ethanolamine; enzyme: Cardiolipin synthase C; found in 1 microbe, among them Escherichia coli; source PathBank
PG(12:0/18:0) => Glycerol; enzyme: Cardiolipin synthase A; found in 1 microbe, among them Escherichia coli; source PathBank
PG(10:0/19:1(9Z)) => Ethanolamine; enzyme: Cardiolipin synthase C; found in 1 microbe, among them Escherichia coli; source PathBank
PG(10:0/19:1(9Z)) => Glycerol; enzyme: Cardiolipin synthase A; found in 1 microbe, among them Escherichia coli; source PathBank
PE(12:0/10:0) => Ethanolamine; enzyme: Cardiolipin synthase C; found in 1 microbe, among them Escherichia coli; source PathBank
PG(12:0/10:0) => Glycerol; enzyme: Cardiolipin synthase A; found in 1 microbe, among them Escherichia coli; source PathBank
PE(18:0/14:0) => Ethanolamine; enzyme: Cardiolipin synthase C; found in 1 microbe, among them Escherichia coli; source PathBank
PG(14:0/18:0) => Glycerol; enzyme: Cardiolipin synthase A; found in 1 microbe, among them Escherichia coli; source PathBank
PG(15:0/18:0) => Ethanolamine; enzyme: Cardiolipin synthase C; found in 1 microbe, among them Escherichia coli; source PathBank
PG(15:0/18:0) => Glycerol; enzyme: Cardiolipin synthase A; found in 1 microbe, among them Escherichia coli; source PathBank
PE(18:0/16:0) => Ethanolamine; enzyme: Cardiolipin synthase C; found in 1 microbe, among them Escherichia coli; source PathBank
PG(16:0/18:0) => Glycerol; enzyme: Cardiolipin synthase A; found in 1 microbe, among them Escherichia coli; source PathBank
PE(12:0/14:0) => Ethanolamine; enzyme: Cardiolipin synthase C; found in 1 microbe, among them Escherichia coli; source PathBank
PG(12:0/14:0) => Glycerol; enzyme: Cardiolipin synthase A; found in 1 microbe, among them Escherichia coli; source PathBank
PE(12:0/15:0) => Ethanolamine; enzyme: Cardiolipin synthase C; found in 1 microbe, among them Escherichia coli; source PathBank
PG(12:0/15:0) => Glycerol; enzyme: Cardiolipin synthase A; found in 1 microbe, among them Escherichia coli; source PathBank
PE(18:0/16:1(9Z)) => Ethanolamine; enzyme: Cardiolipin synthase C; found in 1 microbe, among them Escherichia coli; source PathBank
PG(18:0/16:1(9Z)) => Glycerol; enzyme: Cardiolipin synthase A; found in 1 microbe, among them Escherichia coli; source PathBank
PE(12:0/16:0) => Ethanolamine; enzyme: Cardiolipin synthase C; found in 1 microbe, among them Escherichia coli; source PathBank
PG(12:0/16:0) => Glycerol; enzyme: Cardiolipin synthase A; found in 1 microbe, among them Escherichia coli; source PathBank
PG(18:0/18:0) => Ethanolamine; enzyme: Cardiolipin synthase C; found in 1 microbe, among them Escherichia coli; source PathBank
PG(18:0/18:0) => Glycerol; enzyme: Cardiolipin synthase A; found in 1 microbe, among them Escherichia coli; source PathBank
PE(12:0/16:1(9Z)) => Ethanolamine; enzyme: Cardiolipin synthase C; found in 1 microbe, among them Escherichia coli; source PathBank
PG(16:1(9Z)/12:0) => Glycerol; enzyme: Cardiolipin synthase A; found in 1 microbe, among them Escherichia coli; source PathBank
PE(18:0/18:1(9Z)) => Ethanolamine; enzyme: Cardiolipin synthase C; found in 1 microbe, among them Escherichia coli; source PathBank
PG(18:1(9Z)/18:0) => Glycerol; enzyme: Cardiolipin synthase A; found in 1 microbe, among them Escherichia coli; source PathBank
PE(12:0/18:0) => Ethanolamine; enzyme: Cardiolipin synthase C; found in 1 microbe, among them Escherichia coli; source PathBank
PG(19:1(9Z)/18:0) => Ethanolamine; enzyme: Cardiolipin synthase C; found in 1 microbe, among them Escherichia coli; source PathBank
PG(19:1(9Z)/18:0) => Glycerol; enzyme: Cardiolipin synthase A; found in 1 microbe, among them Escherichia coli; source PathBank
PG(12:0/18:1(9Z)) => Ethanolamine; enzyme: Cardiolipin synthase C; found in 1 microbe, among them Escherichia coli; source PathBank
PG(12:0/18:1(9Z)) => Glycerol; enzyme: Cardiolipin synthase A; found in 1 microbe, among them Escherichia coli; source PathBank
PG(12:0/19:1(9Z)) => Ethanolamine; enzyme: Cardiolipin synthase C; found in 1 microbe, among them Escherichia coli; source PathBank
PG(12:0/19:1(9Z)) => Glycerol; enzyme: Cardiolipin synthase A; found in 1 microbe, among them Escherichia coli; source PathBank
PE(18:1(9Z)/10:0(3-OH)) => Ethanolamine; enzyme: Cardiolipin synthase C; found in 1 microbe, among them Escherichia coli; source PathBank
PG(10:0(3-OH)/18:1(9Z)) => Glycerol; enzyme: Cardiolipin synthase A; found in 1 microbe, among them Escherichia coli; source PathBank
PE(18:1(9Z)/15:0) => Ethanolamine; enzyme: Cardiolipin synthase C; found in 1 microbe, among them Escherichia coli; source PathBank
PG(15:0/18:1(9Z)) => Glycerol; enzyme: Cardiolipin synthase A; found in 1 microbe, among them Escherichia coli; source PathBank

Reaction type: Synthesis